Pheromone response pathway in Cryptococcus neoformans
Profiling a killer, the development of Cryptococcus neoformans. Lukasz Kozubowski, et al. FEMS Microbiol Rev. ;36(1):78-94. PMC3318972, F2

The pheromone response pathway in Cryptococcus neoformans. Other pathways that either positively regulate sexual development (cAMP-PKA pathway, Ca2+-calcineurin pathway) or inhibit mating (light sensing, stress sensing) are also indicated (see the text for details).

Candidate Homo sapiens genes, from OCR of the figure and alias matching: ZNF2, CXCL10, PRKAR2B, PAK1, PRKAR2A, PRKAR1B, PPP3R2, PPP3R1, TNFSF14, PAK4, PRKACB, PAK3, MAT2A, GPHA2, PRKAR1A, PRKACG, PRKACA, PAK2, PPP3CB, PAK6, PAK5, PPP3CC, CA2, PPP3CA
